HrcA regulon
Stenotrophomonas maltophilia K279a, RegPrecise 3

Biological process: Heat shock response
Effector: Heat shock
Regulator family: HrcA
Regulator locus tag: Smlt1990
Regulog: HrcA - Xanthomonadales
Regulator type: Transcription factor
Regulation mode: repressor
Size: 2 genes in 1 operons
Method: comparative genomics reconstruction; positions are relative to the first gene's start codon

Regulated operons:
- groS-groL. Site: CTGGCACTCGCCTGGGGTGAGTGCTAA at -73 (score 6.8). Genes: groS (Smlt4215): Heat shock protein 60 family co-chaperone GroES; groL (Smlt4214): Heat shock protein 60 family chaperone GroEL.
